Data on one enzyme class from the literature (BRENDA) (part 1 of 5)
Reaction: a short-chain acyl-CoA + electron-transfer flavoprotein = a short-chain trans-2,3-dehydroacyl-CoA + reduced electron-transfer flavoprotein

Reaction and mechanism:
- a short-chain acyl-CoA + electron-transfer flavoprotein = a short-chain trans-2,3-dehydroacyl-CoA + reduced electron-transfer flavoprotein (bifurcating electron transferring flavoprotein (EtfAf) and butyryl-CoA dehydrogenase (BcdAf) of Acidaminococcus fermentans,which couple the exergonic reduction of crotonyl-CoA to butyryl-CoA to the endergonic reduction of ferredoxin both with NADH. EtfAf contains one FAD (alpha-FAD) in subunit alpha and a second FAD (beta-FAD) in subunit beta. The distance between the two isoalloxazine rings is 18 A. The EtfAf-NAD+ complex structure revealed beta-FAD as acceptor of the hydride of NADH. The formed beta-FADH- is considered as the bifurcating electron donor. As a result of a domain movement, alpha-FAD is able to approach beta-FADH- by about 4 A and to take up one electron yielding a stable anionic semiquinone, beta-FAD-, which donates this electron further to Dh-FAD of BcdAf after a second domain movement. The remaining nonstabilized neutral semiquinone, alpha-FADH-, immediately reduces ferredoxin. Repetition of this process affords a second reduced ferredoxin and Dh-FADH- that converts crotonyl-CoA to butyryl-CoA); Acidaminococcus fermentans [Chowdhury 2014]
- a short-chain acyl-CoA + electron-transfer flavoprotein = a short-chain trans-2,3-dehydroacyl-CoA + reduced electron-transfer flavoprotein (mechanism); Rattus norvegicus, Megasphaera elsdenii [Ikeda 1985b, Ghisla 1984]
- a short-chain acyl-CoA + electron-transfer flavoprotein = a short-chain trans-2,3-dehydroacyl-CoA + reduced electron-transfer flavoprotein (mechanism for stereospecific catalysis); Rattus norvegicus [Dakoji 1997]

Natural substrates and products:
- catalyzes the first step in the beta-oxidation cycle with substrate optima of 4 carbon chains; Homo sapiens [Jethva 2008]
- 2-butenoyl-CoA + reduced acceptor <=> butanoyl-CoA + acceptor (reduction in vivo); Megasphaera elsdenii [Lamm 2003]
- 2-butenoyl-CoA + reduced electron transfer flavoprotein <=> butanoyl-CoA + electron transfer protein (enzyme functions as C3-C6 enoyl-CoA reductase in vivo and catalyzes the oxidation of butyryl-CoA and related substrates in vitro); Megasphaera elsdenii [Engel 1981]
- 2-hexenoyl-CoA + reduced electron transfer flavoprotein <=> hexanoyl-CoA + electron transfer protein (enzyme functions as C3-C6 enoyl-CoA reductase in vivo and catalyzes the oxidation of butyryl-CoA and related substrates in vitro); Megasphaera elsdenii [Engel 1981]
- 2-pentenoyl-CoA + reduced electron transfer flavoprotein <=> pentanoyl-CoA + electron transfer protein (enzyme functions as C3-C6 enoyl-CoA reductase in vivo and catalyzes the oxidation of butyryl-CoA and related substrates in vitro); Megasphaera elsdenii [Engel 1981]
- 2-propenoyl-CoA + reduced electron transfer flavoprotein <=> propanoyl-CoA + electron transfer protein (enzyme functions as C3-C6 enoyl-CoA reductase in vivo and catalyzes the oxidation of butyryl-CoA and related substrates in vitro); Megasphaera elsdenii [Engel 1981]
- butanoyl-CoA + acceptor -> but-2-enoyl-CoA + reduced acceptor; Mus musculus, Homo sapiens [Skilling 2010, Shirao 2010, van Maldegem 2010]
- butanoyl-CoA + oxidized acceptor <=> crotonyl-CoA + reduced acceptor; Sus scrofa [Mahler 1954]
- crotonyl-CoA + 2 NADH + 2 Fd- -> butyryl-CoA + 2 NAD+ + 2 Fd2-; Acidaminococcus fermentans, Acidaminococcus fermentans VR4 [Chowdhury 2014]
- hexanoyl-CoA + acceptor -> hex-2-enoyl-CoA + reduced acceptor; Homo sapiens [Shirao 2010]
- pentanoyl-CoA + acceptor -> pent-2-enoyl-CoA + reduced acceptor; Homo sapiens [Shirao 2010]

Substrates and products:
- enzyme is a a bifurcating butyryl-CoA dehydrogenase which catalyzes the NADH-dependent reduction of ferredoxin coupled to the reduction of crotonyl-CoA also by NADH. Since the reoxidation of ferredoxin by a membrane-bound ferredoxin:NAD+-oxidoreductase enables electron transport phosphorylation, additional ATP is formed. The butyryl-CoA dehydrogenase from Clostridium difficile is oxygen stable and apparently uses oxygen as a cooxidant of NADH in the presence of air; Clostridioides difficile, Clostridioides difficile DSM 1296 [Aboulnaga 2013]
- fails to oxidize propionyl-CoA, inactive with the CoA derivatives of all phenylalkanoates, the enzyme is not involved in the beta-oxidation of aromatic compounds; Pseudomonas putida, Pseudomonas putida KT 2240 [McMahon 2005]
- no activity with octanoyl-CoA and acetyl-CoA; Sus scrofa [Mahler 1954]
- the bifurcating electron transferring flavoprotein Etf and butanoyl-CoA dehydrogenase Bcd couple the exergonic reduction of crotonyl-CoA to butanoyl-CoA to the endergonic reduction of ferredoxin both with NADH. In the Etf-NADH complex, beta-FAD is acceptor of the hydride of NADH. The formed beta-FADH- is the bifurcating electron donor. As a result of a domain movement, alpha-FAD- takes up one electron yielding a stable anionic semiquinone, which donates this electron further to dehydrogenase-FAD of Bcd. The remaining nonstabilized neutral semiquinone, immediately reduces ferredoxin; Acidaminococcus fermentans, Acidaminococcus fermentans ATCC 25085 [Chowdhury 2014]
- (3,3-difluorobutyryl)pantetheine + phenazine methosulfate + dichlorophenolindophenol -> 3-fluoro-2-butenoylpantetheine + HF; Megasphaera elsdenii [Fendrich 1982]
- (E)-2-butenoyl-CoA + reduced methylviologen -> ? + oxidized methylviologen; Clostridium kluyveri [Sedlmeier 1985]
- (S)-2-methylbutyryl-CoA + phenazine methosulfate + dichloroindophenol -> (S)-2-methyl-2-butenoyl-CoA + reduced acceptor (6.0% of activity with butyryl-CoA); Megasphaera elsdenii [Williamson 1984]
- 2-azabutyryl-CoA + ? -> ? (substrate may be converted by intrinsic hydratase activity of the enzyme to 2-azaacetyl-CoA); Megasphaera elsdenii [Pace 1994]
- 2-butenoyl-CoA + reduced acceptor -> butyryl-CoA + acceptor (trans-addition of hydrogen); Clostridium kluyveri [La Roche 1971]
- 2-methylbutanoyl-CoA + acceptor <=> 2-methyl-2-butenoyl-CoA + reduced acceptor; Homo sapiens [Nguyen 2002]
- 2-methylbutyryl-CoA + electron acceptor -> 2-methyl-2-butenoyl-CoA + reduced acceptor (highest activity); Aspergillus nidulans [Maggio-Hall 2008]
- 2-methylpropionyl-CoA + phenazine methosulfate + dichloroindophenol -> 2-methylpropenoyl-CoA + reduced acceptor (1.5% of activity with butyryl-CoA); Megasphaera elsdenii [Williamson 1984]
- 2-propenoyl-CoA + reduced electron transfer flavoprotein -> propanoyl-CoA + electron transfer protein; Megasphaera elsdenii [Williamson 1984, Fendrich 1982]
- 3-fluoropropionyl-CoA + phenazine methosulfate + dichlorophenolindophenol -> 2-propenoyl-CoA + HF; Megasphaera elsdenii [Fendrich 1982]
- 3-hydroxybutyryl-CoA + acceptor -> acetoacetyl-CoA + reduced acceptor; Megasphaera elsdenii [Engel 1981, Engel 1971b]
- 4-methylpentanoyl-CoA + phenazine methosulfate + dichloroindophenol -> 4-methyl-2-pentenoyl-CoA + reduced acceptor (18.0% of activity with butyryl-CoA); Megasphaera elsdenii [Williamson 1984]
- acrolein + reduced methylviologen -> ? + oxidized methylviologen; Clostridium kluyveri [Sedlmeier 1985]
- acryloyl-CoA + benzyl viologen -> propanoyl-CoA + reduced benzyl viologen; Clostridium homopropionicum, Anaerotignum neopropionicum [Seeliger 2002]
- acryloyl-CoA + reduced methylviologen -> propanoyl-CoA + oxidized methylviologen; Clostridium kluyveri [Sedlmeier 1985]
- butanoyl-CoA + acceptor <=> 2-butenoyl-CoA + reduced acceptor; Megasphaera elsdenii, Homo sapiens, Rattus norvegicus, Mus musculus [Lamm 2003, Nguyen 2002, Sato 2003, Battaile 2002, Katagiri 2002, Holm 2003]
- butanoyl-CoA + FAD -> 2-butenoyl-CoA + FADH2; Clostridioides difficile, Clostridioides difficile DSM 1296 [Aboulnaga 2013]
- butanoyl-CoA + FAD -> but-2-enoyl-CoA + FADH2; Homo sapiens [Shirao 2010]
- butanoyl-CoA + FAD -> trans-2,3-dehydrobutanoyl-CoA + FADH2; Homo sapiens [Schmidt 2011]
- butyryl-CoA + 2,6-dichloro-phenolindophenol <=> but-2-enoyl-CoA + reduced 2,6-dichloro-phenolindophenol; Oryctolagus cuniculus [Kean 1976]
- butyryl-CoA + 3-(4,5-dimethylthiazol-2-yl)-2,5-diphenyltetrazolium bromide -> 2-butenoyl-CoA + reduced acceptor; Clostridium acetobutylicum, Clostridium acetobutylicum P262 [Diez-Gonzalez 1997]
- butyryl-CoA + electron acceptor -> 2-butenoyl-CoA + reduced acceptor; Rattus norvegicus, Brachyspira hyodysenteriae, Bos taurus, Megasphaera elsdenii, Sus scrofa, Clostridium kluyveri, Syntrophomonas wolfei, Homo sapiens, Pseudomonas putida, Pseudomonas putida KT 2240, Aspergillus nidulans [Matsubara 1989, Ikeda 1990, Stantom 1989, Shaw 1987, Stankovich 1987, Davidson 1982, Beinert 1963, La Roche 1971, Wallrabenstein 1994, Saenger 2005a, McMahon 2005, Maggio-Hall 2008, Martens 2007, Kragh 2007, Waisbren 2008, Battisti 2007]
- butyryl-CoA + electron acceptor -> 2-butenoyl-CoA + reduced acceptor (enzyme may also have an intrinsic crotonase activity); Megasphaera elsdenii [Ellison 1986]
- butyryl-CoA + electron acceptor -> 2-butenoyl-CoA + reduced acceptor (intermediate electron acceptor phenazine methosulfate); Homo sapiens, Rattus norvegicus, Bos taurus, Megasphaera elsdenii [Finocchiaro 1987, Ikeda 1983, Ikeda 1985a, Shaw 1985, Ikeda 1985c, Williamson 1984, Furuta 1981, Engel 1981]
- butyryl-CoA + electron acceptor -> 2-butenoyl-CoA + reduced acceptor (intermediate electron acceptors phenazine methosulfate or Meldola' s Blue (i.e. 8-dimethylamino-2,3-benzophenoxazinium chloride)); Megasphaera elsdenii, Bos taurus [Williamson 1984, Dommes 1984]
- butyryl-CoA + electron acceptor -> 2-butenoyl-CoA + reduced acceptor (intermediate electron acceptors phenazine methosulfate or electron transfer flavoprotein); Homo sapiens, Rattus norvegicus [Finocchiaro 1987, Ikeda 1985c, Furuta 1981]
- butyryl-CoA + electron acceptor -> 2-butenoyl-CoA + reduced acceptor (intermediate electron acceptors phenazine methosulfate or phenazine ethosulfate); Megasphaera elsdenii, Bos taurus [Williamson 1984, Shaw 1984]
- butyryl-CoA + electron acceptor -> 2-butenoyl-CoA + reduced acceptor (no activity towards dicarboxylic-CoAs); Rattus norvegicus [Suzuki 1989]
- butyryl-CoA + electron acceptor -> 2-butenoyl-CoA + reduced acceptor (terminal electron acceptor 2,6-dichlorophenol-indophenol); Homo sapiens, Rattus norvegicus, Bos taurus, Megasphaera elsdenii, Clostridium acetobutylicum, Clostridium acetobutylicum P262 [Finocchiaro 1987, Ikeda 1983, Ikeda 1985a, Shaw 1985, Ikeda 1985c, Williamson 1984, Shaw 1984, Furuta 1981, Engel 1981, Diez-Gonzalez 1997]
- butyryl-CoA + electron acceptor -> 2-butenoyl-CoA + reduced acceptor (terminal electron acceptor iodonitrotetrazolium chloride); Megasphaera elsdenii, Bos taurus [Williamson 1984, Dommes 1984, Engel 1981]
- butyryl-CoA + electron acceptor <=> 2-butenoyl-CoA + reduced acceptor; Megasphaera elsdenii, Bos taurus [Fink 1986, Green 1954]
- butyryl-CoA + electron transfer flavoprotein -> 2-butenoyl-CoA + reduced electron transfer flavoprotein; Homo sapiens [Pedersen 2008, Tein 2008]
- butyryl-CoA + electron transfer flavoprotein -> crotonyl-CoA + reduced electron transfer flavoprotein; Homo sapiens [Saenger 2005b]
- butyryl-CoA + electron-transferring flavoprotein -> 2-butenoyl-CoA + reduced electron-transferring flavoprotein; Mus musculus [Beattie 2008]
- butyryl-CoA + ferricenium -> 2-butenoyl-CoA + ferrocene; Aspergillus nidulans [Maggio-Hall 2008]
- butyryl-CoA + ferricytochrome c <=> butenoyl-CoA + reduced acceptor; Bos taurus [Green 1954]
- butyryl-CoA + ferrocenium -> 2-butenoyl-CoA + ferrocene; Clostridium kluyveri [Li 2008]
- butyryl-CoA + O2 -> 2-butenoyl-CoA + H2O2; Megasphaera elsdenii [Ellison 1986, DuPlessis 1998]
- butyryl-CoA + oxidized acceptor -> crotonyl-CoA + reduced acceptor; Homo sapiens [Goetzman 2006]
- butyryl-CoA + pyocyanine + triphenyltetrazolium chloride <=> 2-butenoyl-CoA + reduced acceptor; Bos taurus [Green 1954]
- crotonyl-CoA + electron acceptor -> butyryl-CoA + reduced acceptor; Homo sapiens [Saenger 2005a]
- crotonyl-CoA + electron transfer flavoprotein -> butyryl-CoA + ?; Clostridioides difficile [Aboulnaga 2013]

Enzyme: EC 1.3.8.1: short-chain acyl-CoA dehydrogenase.
Class: Oxidoreductases > Acting on the CH-CH group of donors > With a flavin as acceptor
Synonyms: 3-hydroxyacyl CoA reductase, ACADS, Acfer_0556, Acfer_1477, acyl-CoA dehydrogenase short chain, BCAD, BCD, bcd2, BcdAf, bSCAD, butyryl CoA dehydrogenase, butyryl coenzyme A dehydrogenase, butyryl-CoA dehydrogenase, butyryl-CoA dehydrogenase complex, butyryl-CoA dehydrogenase/Etf complex, CD1054, dehydrogenase, butyryl coenzyme A, EC 1.3.2.1, EC 1.3.99.2, enoyl-coenzyme A reductase, ethylene reductase, HADHSC, non-dissociating bifurcating Etf-Bcd complex, SCAD, ScdA, short chain acyl-CoA dehydrogenase, short-chain 3-hydroxyacyl-CoA dehydrogenase, short-chain acyl CoA dehydrogenase, short-chain acyl-CoA dehydrogenase, short-chain acyl-coenzyme A dehydrogenase, short-chain acylCoA dehydrogenase, unsaturated acyl coenzyme A reductase
KEGG pathways: Biosynthesis of secondary metabolites; Butanoate metabolism; Fatty acid degradation; Microbial metabolism in diverse environments; Propanoate metabolism; Valine, leucine and isoleucine degradation; beta-Alanine metabolism
MetaCyc pathways: beta-alanine biosynthesis II; oleate beta-oxidation; valproate beta-oxidation
BRENDA pathways: alanine metabolism; glutamate and glutamine metabolism; lipid metabolism
Protein:
- Eubacterium oxidoreducens, Dasytricha ruminantium, Rattus norvegicus, Homo sapiens, Brachyspira hyodysenteriae, Megasphaera elsdenii, Bos taurus, Oryctolagus cuniculus, Sus scrofa, Clostridium kluyveri, Syntrophomonas wolfei, Clostridium acetobutylicum, Clostridium acetobutylicum P262, Mus musculus, Pseudomonas putida, Pseudomonas putida KT 2240, Aspergillus nidulans, Anaerotignum neopropionicum, Clostridium homopropionicum, Clostridioides difficile DSM 1296, Clostridium ljungdahlii, Clostridium ljungdahlii DSM 13528 [Krumholz 1987, Yarlett 1985, Suzuki 1989, Matsubara 1989, Finocchiaro 1987, Ikeda 1983, Ikeda 1990, Stantom 1989, Van Berkel 1988, Shaw 1987, Stankovich 1987, Ikeda 1987, Fink 1986, Waters 1985, Ikeda 1985a, Shaw 1985, Okamura-Ikeda 1985, Ikeda 1985b, Ikeda 1985c, Ghisla 1984, Williamson 1984, Dommes 1984, Shaw 1984, Williamson 1983, Fendrich 1982]
- further papers [Williamson 1982a, Williamson 1982b, Furuta 1981, Davidson 1982, Engel 1981, Kean 1976, Beinert 1963, Ross 1987, La Roche 1971, Engel 1971b, Gomes 1981, Shaw 1983, Williamson 1982c, Ozasa 1984, Ellison 1986, Veitch 1988, Green 1954, Mahler 1954, Becker 1993, Wallrabenstein 1994, Pace 1994, Djordjevic 1995, Battaile 1996, Diez-Gonzalez 1997, Dakoji 1997]
- further papers [DuPlessis 1998, Veitch 1989, Lamm 2003, Nguyen 2002, Sato 2003, Katagiri 2002, Holm 2003, Saenger 2005a, Saenger 2005b, McMahon 2005, Goetzman 2006, Maggio-Hall 2008, Beattie 2008, Pedersen 2008, Li 2008, Martens 2007, Giurgiutiu 2008, Kragh 2007, Tein 2008, Waisbren 2008, Battisti 2007, Sedlmeier 1985, Seeliger 2002, Jethva 2008, Stagi 2010]
- further papers [van Maldegem 2010, Schmidt 2010, Pena 2012, Aboulnaga 2013, Pepin 2010, Berzin 2013]
- ATCC 824; Clostridium acetobutylicum [Boynton 1996]
- BALB/cJ mice; Mus musculus [Skilling 2010]
- gene ACADS; Homo sapiens [Schmidt 2011]
- gram-negative anaerobe, formerly Peptostreptococcus elsdenii; Megasphaera elsdenii [Engel 1971a]
- ACADS (D4QEZ8); Homo sapiens [Shirao 2010]
- Acads (P15651); Rattus norvegicus [Battaile 2002]
- Acfer_0556 (D2RIQ3); Acidaminococcus fermentans VR4 [Chowdhury 2014]
- Acfer_0556 (D2RIQ3), Acfer_1477 (D2RL84) (Acfer_0556 (D2RIQ3), Acfer_1477 (D2RL84): D2RIQ3 i.e. flavoprotein alpha subunit, D2RL84 i.e. acyl-CoA dehydrogenase domain protein); Acidaminococcus fermentans [Chowdhury 2014]
- Acfer_0556 (D2RIQ3), Acfer_1477 (D2RL84) (D2RIQ3 i.e. flavoprotein alpha subunit, D2RL84 i.e. acyl-CoA dehydrogenase domain protein); Acidaminococcus fermentans ATCC 25085 [Chowdhury 2014]
- bcd (Q65Y10) (type I strain ATCC 19171T and type II strain ATCC 51255); Butyrivibrio fibrisolvens [Asanuma 2005]
- bcd2 (Q18AQ1); Clostridioides difficile [Aboulnaga 2013]

References:
[Krumholz 1987] Krumholz, L.R.; Crawford, R.L.; Hemling, M.E.; Bryant, M.P. Metabolism of gallate and phloroglucinol in Eubacterium oxidoreducens via 3-hydroxy-5-oxohexanoate (1987), J. Bacteriol., 169, 1886-1890.
[Yarlett 1985] Yarlett, N.; Lloyd, D.; Williams, A.G. Butyrate formation from glucose by the rumen protozoon Dasytricha ruminantium (1985), Biochem. J., 228, 187-192.
[Boynton 1996] Boynton, Z.L.; Bennett, G.N.; Rudolph, F.B. Cloning, sequencing, and expression of clustered genes encoding beta-hydroxybutyryl-coenzyme A (CoA) dehydrogenase, crotonase, and butyryl-CoA dehydrogenase from Clostridium acetobutylicum ATCC 824 (1996), J. Bacteriol., 178, 3015-3024.
[Suzuki 1989] Suzuki, H.; Yamada, J.; Watanabe, T.; Suga, T. Compartmentation of dicarboxylic acid beta-oxidation in rat liver: importance of peroxisomes in the metabolism of dicarboxylic acids (1989), Biochim. Biophys. Acta, 990, 25-30.
[Matsubara 1989] Matsubara, Y.; Indo, Y.; Naito, E.; Ozasa, H.; Glassberg, R.; Vockley, J.; Ikeda, Y.; Kraus, J.; Tanaka, K. Molecular cloning and nucleotide sequence of cDNAs encoding the precursors of rat long chain acyl-coenzyme A, short chain acyl-coenzyme A, and isovaleryl-coenzyme A dehydrogenases. Sequence homology of four enzymes of the acyl-CoA dehydrogenase family (1989), J. Biol. Chem., 264, 16321-16331.
[Finocchiaro 1987] Finocchiaro, G.; Ito, M.; Tanaka, K. Purification and properties of short chain acyl-CoA, medium chain acyl-CoA, and isovaleryl-CoA dehydrogenases from human liver (1987), J. Biol. Chem., 262, 7982-7989.
[Ikeda 1983] Ikeda, Y.; Dabrowski, C.; Tanaka, K. Separation and properties of five distinct acyl-CoA dehydrogenases from rat liver mitochondria. Identification of a new 2-methyl branched chain acyl-CoA dehydrogenase (1983), J. Biol. Chem., 258, 1066-1076.
[Ikeda 1990] Ikeda, Y.; Tanaka, K. Selective inactivation of various acyl-CoA dehydrogenases by (methylenecyclopropyl)acetyl-CoA (1990), Biochim. Biophys. Acta, 1038, 216-221.
[Stantom 1989] Stantom, T.B. Glucose metabolism and NADH recycling by Treponema hyodysenteriae, the agent of swine dysentery (1989), Appl. Environ. Microbiol., 55, 2365-2371.
[Van Berkel 1988] Van Berkel, W.J.H.; Van den Berg, W.A.M.; Muller, F. Large-scale preparation and reconstitution of apo-flavoproteins with special reference to butyryl-CoA dehydrogenase from Megasphaera elsdenii. Hydrophobic-interaction chromatography [published erratum appears in Eur J Biochem 1989 Apr 1;180(3):603] (1988), Eur. J. Biochem., 178, 197-207.
[Shaw 1987] Shaw, L.; Engel, P.C. CoA-persulphide: a possible in vivo inhibitor of mammalian short-chain acyl-CoA dehydrogenase (1987), Biochim. Biophys. Acta, 919, 171-174.
[Stankovich 1987] Stankovich, M.T.; Soltysik, S. Regulation of the butyryl-CoA dehydrogenase by substrate and product binding (1987), Biochemistry, 26, 2627-2632.
[Ikeda 1987] Ikeda, Y.; Keese, S.M.; Fenton, W.A.; Tanaka, K. Biosynthesis of four rat liver mitochondrial acyl-CoA dehydrogenases: in vitro synthesis, import into mitochondria, and processing of their precursors in a cell-free system and in cultured cells (1987), Arch. Biochem. Biophys., 252, 662-674.
[Fink 1986] Fink, C.W.; Stankovich, M.T.; Soltysik, S. Oxidation-reduction potentials of butyryl-CoA dehydrogenase (1986), Biochemistry, 25, 6637-6643.
[Waters 1985] Waters, B.W.; Engel, P.C.; Williamson, G. Photoinactivation of butyryl-CoA dehydrogenase (1985), Biochem. Soc. Trans., 14, 138-139.
[Ikeda 1985a] Ikeda, Y.; Okamura-Ikeda, K.; Tanaka, K. Spectroscopic analysis of the interaction of rat liver short-chain, medium-chain, and long-chain acyl coenzyme A dehydrogenases with acyl coenzyme A substrates (1985), Biochemistry, 24, 7192-7199.
[Shaw 1985] Shaw, L.; Engel, P.C. The suicide inactivation of ox liver short-chain acyl-CoA dehydrogenase by propionyl-CoA. Formation of an FAD adduct (1985), Biochem. J., 230, 723-731.
[Okamura-Ikeda 1985] Okamura-Ikeda, K.; Ikeda, Y.; Tanaka, K. An essential cysteine residue located in the vicinity of the FAD-binding site in short-chain, medium-chain, and long-chain acyl-CoA dehydrogenases from rat liver mitochondria (1985), J. Biol. Chem., 260, 1338-1345.
[Ikeda 1985b] Ikeda, Y.; Hine, D.G.; Okamura-Ikeda, K.; Tanaka, K. Mechanism of action of short-chain, medium-chain, and long-chain acyl-CoA dehydrogenases. Direct evidence for carbanion formation as an intermediate step using enzyme-catalyzed C-2 proton/deuteron exchange in the absence of C-3 exchange (1985), J. Biol. Chem., 260, 1326-1337.
[Ikeda 1985c] Ikeda, Y.; Okamura-Ikeda, K.; Tanaka, K. Purification and characterization of short-chain, medium-chain, and long-chain acyl-CoA dehydrogenases from rat liver mitochondria. Isolation of the holo- and apoenzymes and conversion of the apoenzyme to the holoenzyme (1985), J. Biol. Chem., 260, 1311-1325.
[Ghisla 1984] Ghisla, S.; Thorpe, C.; Massey, V. Mechanistic studies with general acyl-CoA dehydrogenase and butyryl-CoA dehydrogenase: evidence for the transfer of the beta-hydrogen to the flavin N(5)-position as a hydride (1984), Biochemistry, 23, 3154-3161.
[Williamson 1984] Williamson, G.; Engel, P.C. Butyryl-CoA dehydrogenase from Megasphaera elsdenii. Specificity of the catalytic reaction (1984), Biochem. J., 218, 521-529.
[Dommes 1984] Dommes, V.; Kunau, W.H. Purification and properties of acyl coenzyme A dehydrogenases from bovine liver. Formation of 2-trans,4-cis-decadienoyl coenzyme A (1984), J. Biol. Chem., 259, 1789-1797.
[Shaw 1984] Shaw, L.; Engel, P.C. The purification and properties of ox liver short-chain acyl-CoA dehydrogenase (1984), Biochem. J., 218, 511-520.
[Williamson 1983] Williamson, G.; Engel, P.C. The effect on butyryl-CoA dehydrogenase of reagents specific for nucleophilic sulphur (1983), Biochem. J., 211, 559-566.
[Fendrich 1982] Fendrich, G.; Abeles, R.H. Mechanism of action of butyryl-CoA dehydrogenase: reactions with acetylenic, olefinic, and fluorinated substrate analogues (1982), Biochemistry, 21, 6685-6695.
[Williamson 1982a] Williamson, G.; Engel, P.C. A convenient and rapid method for the complete removal of CoA from butyryl-CoA dehydrogenase (1982), Biochim. Biophys. Acta, 706, 245-248.
[Williamson 1982b] Williamson, G.; Engel, P.C.; Mizzer, J.P.; Thorpe, C.; Massey, V. Evidence that the greening ligand in native butyryl-CoA dehydrogenase is a CoA persulfide (1982), J. Biol. Chem., 257, 4314-4320.
[Furuta 1981] Furuta, S.; Miyazawa, S.; Hashimoto, T. Purification and properties of rat liver acyl-CoA dehydrogenases and electron transfer flavoprotein (1981), J. Biochem., 90, 1739-1750.
[Davidson 1982] Davidson, B.; Schulz, H. Separation, properties, and regulation of acyl coenzyme A dehydrogenases from bovine heart and liver (1982), Arch. Biochem. Biophys., 213, 155-162.
[Engel 1981] Engel, P.C. Butyryl-CoA dehydrogenase from Megasphaera elsdenii (1981), Methods Enzymol., 71, 359-366.
[Kean 1976] Kean, E.A. Selective inhibition of acyl-CoA dehydrogenases by a metabolite of hypoglycin (1976), Biochim. Biophys. Acta, 422, 8-14.
[Engel 1971a] Engel, P.C.; Massey, V. The purification and properties of butyryl-coenzyme A dehydrogenase from Peptostreptococcus elsdenii (1971), Biochem. J., 125, 879-887.
[Beinert 1963] Beinert, H. Acyl Coenzyme A dehydrogenase (1963), The Enzymes, 2nd Ed (Boyer, P. D. , Lardy, H. , Myrbäck, K. , eds. ), 7, 447-466.
[Ross 1987] Ross, N.S.; Hoppel, C.L Acyl-CoA dehydrogenase activity in the riboflavin-deficient rat (1987), Biochem. J., 244, 387-391.
[La Roche 1971] La Roche, H.J.; Kellner, M.; Gunther, H.; Simon, H. Stereochemie der Butyryl-CoA-Dehydrogenase in Clostridium kluyveri (1971), Hoppe-Seyler's Z. Physiol. Chem., 352, 399-402.
[Engel 1971b] Engel, P.C.; Massey, V. Green butyryl-coenzyme A dehydrogenase (1971), Biochem. J., 125, 889-902.
[Gomes 1981] Gomes, B.; Fendrich, G.; Abeles, R.H. Mechanism of action of glutaryl-CoA and butyryl-CoA dehydrogenases. Purification of glutaryl-CoA dehydrogenase (1981), Biochemistry, 20, 1481-1490.
[Shaw 1983] Shaw, L.; Engel, P.C. A new purification for ox liver short-chain-CoA dehydrogenase (1983), Biochem. Soc. Trans., 11, 176-177.
[Williamson 1982c] Williamson, G.; Engel, P.C.; Nishina, Y.; Shiga, K. A resonance raman study on the nature of charge-transfer interactions in butyryl CoA dehydrogenase (1982), FEBS Lett., 138, 29-32.
[Ozasa 1984] Ozasa, H.; Furuta, S.; Miyazawa, S.; Osumi, T.; Hashimoto, T.; Mori, M.; Miura, S.; Tatibana, M. Biosynthesis of enzymes of rat-liver mitochondria beta-oxidation (1984), Eur. J. Biochem., 144, 453-458.
[Ellison 1986] Ellison, P.A.; Engel, P.C. Crotonase activity in preparations of butyryl-CoA dehydrogenase from Megasphaera elsdenii (1986), Biochem. Soc. Trans., 14, 158-159.
[Veitch 1988] Veitch, K.; Draye, J.P.; van Hoof, F.; Stanley, H.; Sherratt, H.S. Effects of riboflavin deficiency and clofibrate treatment on the five acyl-CoA dehydrogenases in rat liver mitochondria (1988), Biochem. J., 254, 477-481.
[Green 1954] Green, D.E.; Mahler, H.R. Studies on the fatty acid oxidization system of animal tissues. III. Butyryl coenzyme A dehydrogenase (1954), J. Biol. Chem., 206, 1-12.
[Mahler 1954] Mahler, H.R. Studies on the fatty acid oxidization system of animal tissues. IV. The prosthetic group of butyryl coenzyme A dehydrogenase (1954), J. Biol. Chem., 206, 13-26.
[Becker 1993] Becker, D.F.; Fuchs, J.A.; Banfield, D.K.; Funk, W.D.; MacGillivray, R.T.; Stankovich, M.T. Characterization of wild-type and an active-site mutant in Escherichia coli of short-chain acyl-CoA dehydrogenase from Megasphaera elsdenii (1993), Biochemistry, 32, 10736-10742.
[Wallrabenstein 1994] Wallrabenstein, C.; Schink, B. Evidence of reversed electron transport in syntrophic butyrate or benzoate oxidation by Syntrophomonas wolfei and Syntrophus buswellii (1994), Arch. Microbiol., 162, 136-142.
[Pace 1994] Pace, C.P.; Stankovich, M.T. Oxidation-reduction properties of short-chain acyl-CoA dehydrogenase: effects of substrate analogs (1994), Arch. Biochem. Biophys., 313, 261-266.
[Djordjevic 1995] Djordjevic, S.; Pace, C.P.; Stankovich, M.T.; Kim, J.J.P. Three-dimensional structure of butyryl-CoA dehydrogenase from Megasphaera elsdenii (1995), Biochemistry, 34, 2163-2171.
[Battaile 1996] Battaile, K.P.; Mohsen, A.W.A.; Vockley, J. Functional role of the active site glutamate-368 in rat short chain Acyl-CoA dehydrogenase (1996), Biochemistry, 35, 15356-15363.
[Diez-Gonzalez 1997] Diez-Gonzalez, F.; Russell, J.B.; Hunter, J.B. NAD-independent lactate and butyryl-CoA dehydrogenases of Clostridium acetobutylicum P262 (1997), Curr. Microbiol., 34, 162-166.
[Dakoji 1997] Dakoji, S.; Shin, I.; Battaile, K.P.; Vockley, J.; Liu, H.W. Redesigning the active-site of an acyl-CoA dehydrogenase: new evidence supporting a one-base mechanism (1997), Bioorg. Med. Chem., 5, 2157-2164.
[DuPlessis 1998] DuPlessis, E.R.; Pellett, J.; Stankovich, M.T.; Thorpe, C. Oxidase activity of the acyl-CoA dehydrogenases (1998), Biochemistry, 37, 10469-10477.
[Veitch 1989] Veitch, K.; Draye, J.P.; Vamecq, J.; Causey, A.G.; Barlett, K.; Sherratt, H.S.A; Van Hoof,F. Altered acyl-CoA metabolism in riboflavin deficiency (1989), Biochim. Biophys. Acta, 1006, 335-343.
[Lamm 2003] Lamm, T.R.; Kohls, T.D.; Saenger, A.K.; Stankovich, M.T. Comparison of ligand polarization and enzyme activation in medium- and short-chain acyl-coenzyme A dehydrogenase-novel analog complexes (2003), Arch. Biochem. Biophys., 409, 251-261.
[Nguyen 2002] Nguyen, T.V.; Riggs, C.; Babovic-Vuksanovic, D.; Kim, Y.S.; Carpenter, J.F.; Burghardt, T.P.; Gregersen, N.; Vockley, J. Purification and characterization of two polymorphic variants of short chain acyl-CoA dehydrogenase reveal reduction of catalytic activity and stability of the Gly185Ser enzyme (2002), Biochemistry, 41, 11126-11133.
[Sato 2003] Sato, K.; Nishina, Y.; Shiga, K. Purification of electron-transferring flavoprotein from Megasphaera elsdenii and binding of additional FAD with an unusual absorption spectrum (2003), J. Biochem., 134, 719-729.
[Battaile 2002] Battaile, K.P.; Molin-Case, J.; Paschke, R.; Wang, M.; Bennett, D.; Vockley, J.; Kim, J.J. Crystal structure of rat short chain acyl-CoA dehydrogenase complexed with acetoacetyl-CoA: comparison with other acyl-CoA dehydrogenases (2002), J. Biol. Chem., 277, 12200-12207.
[Katagiri 2002] Katagiri, H.; Asano, T.; Yamada, T.; Aoyama, T.; Fukushima, Y.; Kikuchi, M.; Kodama, T.; Oka, Y. Acyl-coenzyme A dehydrogenases are localized on GLUT4-containing vesicles via association with insulin-regulated aminopeptidase in a manner dependent on its dileucine motif (2002), Mol. Endocrinol., 16, 1049-1059.
[Holm 2003] Holm, D.A.; Dagnaes-Hansen, F.; Simonsen, H.; Gregersen, N.; Bolund, L.; Jensen, T.G.; Corydon, T.J. Expression of short-chain acyl-CoA dehydrogenase (SCAD) proteins in the liver of SCAD deficient mice after hydrodynamic gene transfer (2003), Mol. Genet. Metab., 78, 250-258.
[Asanuma 2005] Asanuma, N.; Ishiwata, M.; Yoshii, T.; Kikuchi, M.; Nishina, Y.; Hino, T. Characterization and transcription of the genes involved in butyrate production in Butyrivibrio fibrisolvens type I and II strains (2005), Curr. Microbiol., 51, 91-94.
[Saenger 2005a] Saenger, A.K.; Nguyen, T.V.; Vockley, J.; Stankovich, M.T. Biochemical and electrochemical characterization of two variant human short-chain acyl-CoA dehydrogenases (2005), Biochemistry, 44, 16035-16042.
[Saenger 2005b] Saenger, A.K.; Nguyen, T.V.; Vockley, J.; Stankovich, M.T. Thermodynamic regulation of human short-chain acyl-CoA dehydrogenase by substrate and product binding (2005), Biochemistry, 44, 16043-16053.
[McMahon 2005] McMahon, B.; Gallagher, M.E.; Mayhew, S.G. The protein coded by the PP2216 gene of Pseudomonas putida KT2440 is an acyl-CoA dehydrogenase that oxidises only short-chain aliphatic substrates (2005), FEMS Microbiol. Lett., 250, 121-127.
[Goetzman 2006] Goetzman, E.S.; He, M.; Nguyen, T.V.; Vockley, J Functional analysis of acyl-CoA dehydrogenase catalytic residue mutants using surface plasmon resonance and circular dichroism (2006), Mol. Genet. Metab., 87, 233-242.
[Maggio-Hall 2008] Maggio-Hall, L.A.; Lyne, P.; Wolff, J.A.; Keller, N.P. A single acyl-CoA dehydrogenase is required for catabolism of isoleucine, valine and short-chain fatty acids in Aspergillus nidulans (2008), Fungal Genet. Biol., 45, 180-189.
[Beattie 2008] Beattie, S.G.; Goetzman, E.; Conlon, T.; Germain, S.; Walter, G.; Campbell-Thompson, M.; Matern, D.; Vockley, J.; Flotte, T.R. Biochemical correction of short-chain acyl-coenzyme A dehydrogenase deficiency after portal vein injection of rAAV8-SCAD (2008), Hum. Gene Ther., 19, 579-588.
[Pedersen 2008] Pedersen, C.B.; Kolvraa, S.; Kolvraa, A.; Stenbroen, V.; Kjeldsen, M.; Ensenauer, R.; Tein, I.; Matern, D.; Rinaldo, P.; Vianey-Saban, C.; Ribes, A.; Lehnert, W.; Christensen, E.; Corydon, T.J.; Andresen, B.S.; Vang, S.; Bolund, L.; Vockley, J.; Bross, P.; Gregersen, N. The ACADS gene variation spectrum in 114 patients with short-chain acyl-CoA dehydrogenase (SCAD) deficiency is dominated by missense variations leading to protein misfolding at the cellular level (2008), Hum. Genet., 124, 43-56.
[Li 2008] Li, F.; Hinderberger, J.; Seedorf, H.; Zhang, J.; Buckel, W.; Thauer, R.K. Coupled ferredoxin and crotonyl coenzyme A (CoA) reduction with NADH catalyzed by the butyryl-CoA dehydrogenase/Etf complex from Clostridium kluyveri (2008), J. Bacteriol., 190, 843-850.
[Martens 2007] Martens, G.A.; Vervoort, A.; Van de Casteele, M.; Stange, G.; Hellemans, K.; Van Thi, H.V.; Schuit, F.; Pipeleers, D. Specificity in beta cell expression of L-3-hydroxyacyl-CoA dehydrogenase, short chain, and potential role in down-regulating insulin release (2007), J. Biol. Chem., 282, 21134-21144.
[Giurgiutiu 2008] Giurgiutiu, D.V.; Espinoza, L.M.; Wood, T.C.; DuPont, B.R.; Holden, K.R. Persistent growth failure in Prader-Willi syndrome associated with short-chain acyl-CoA dehydrogenase gene variant (2008), J. Child Neurol., 23, 112-117.
[Kragh 2007] Kragh, P.M.; Pedersen, C.B.; Schmidt, S.P.; Winter, V.S.; Vajta, G.; Gregersen, N.; Bolund, L.; Corydon, T.J. Handling of human short-chain acyl-CoA dehydrogenase (SCAD) variant proteins in transgenic mice (2007), Mol. Genet. Metab., 91, 128-137.
[Tein 2008] Tein, I.; Elpeleg, O.; Ben-Zeev, B.; Korman, S.H.; Lossos, A.; Lev, D.; Lerman-Sagie, T.; Leshinsky-Silver, E.; Vockley, J.; Berry, G.T.; Lamhonwah, A.M.; Matern, D.; Roe, C.R.; Gregersen, N. Short-chain acyl-CoA dehydrogenase gene mutation (c.319C>T) presents with clinical heterogeneity and is candidate founder mutation in individuals of Ashkenazi Jewish origin (2008), Mol. Genet. Metab., 93, 179-189.
[Waisbren 2008] Waisbren, S.E.; Levy, H.L.; Noble, M.; Matern, D.; Gregersen, N.; Pasley, K.; Marsden, D. Short-chain acyl-CoA dehydrogenase (SCAD) deficiency: An examination of the medical and neurodevelopmental characteristics of 14 cases identified through newborn screening or clinical symptoms (2008), Mol. Genet. Metab., 95, 39-45.
[Battisti 2007] Battisti, C.; Forte, F.; Molinelli, M.; Funghini, S.; Pasquini, E.; Tassini, M.; Dotti, M.T.; Federico, A. A new case of short-chain acyl-CoA dehydrogenase deficiency: clinical, biochemical, genetic and (1)H-NMR spectroscopic studies (2007), Neurol. Sci., 28, 328-330.
[Sedlmeier 1985] Sedlmeier, H.; Simon, H. Purification and some properties of an acryloyl-CoA reductase of Clostridium kluyveri (1985), Biol. Chem. Hoppe-Seyler, 366, 953-961.
[Seeliger 2002] Seeliger, S.; Janssen, P.; Schink, B. Energetics and kinetics of lactate fermentation to acetate and propionate via methylmalonyl-CoA or acrylyl-CoA (2002), FEMS Microbiol. Lett., 211, 65-70.
[Jethva 2008] Jethva, R.; Bennett, M.J.; Vockley, J. Short-chain acyl-coenzyme A dehydrogenase deficiency (2008), Mol. Genet. Metab., 95, 195-200.
[Skilling 2010] Skilling, H.; Coen, P.M.; Fairfull, L.; Ferrell, R.E.; Goodpaster, B.H.; Vockley, J.; Goetzman, E.S. Brown adipose tissue function in short-chain acyl-CoA dehydrogenase deficient mice (2010), Biochem. Biophys. Res. Commun., 400, 318-322.
[Stagi 2010] Stagi, S.; Gasperini, S.; Manoni, C.; Greco, A.; Funghini, S.; Donati, A. Autoimmune Thyroiditis, Pernicious Anaemia, Vitiligo and Scleroatrophic Lichen in a boy with short-chain acylCoA dehydrogenase deficiency (2010), Horm. Res. Paediatr., 73, 409-413.
[Shirao 2010] Shirao, K.; Okada, S.; Tajima, G.; Tsumura, M.; Hara, K.; Yasunaga, S.; Ohtsubo, M.; Hata, I.; Sakura, N.; Shigematsu, Y.; Takihara, Y.; Kobayashi, M. Molecular pathogenesis of a novel mutation, G108D, in short-chain acyl-CoA dehydrogenase identified in subjects with short-chain acyl-CoA dehydrogenase deficiency (2010), Hum. Genet., 127, 619-628.
[van Maldegem 2010] van Maldegem, B.T.; Wanders, R.J.; Wijburg, F.A. Clinical aspects of short-chain acyl-CoA dehydrogenase deficiency (2010), J. Inherit. Metab. Dis., 33, 507-511.
[Schmidt 2010] Schmidt, S.P.; Corydon, T.J.; Pedersen, C.B.; Bross, P.; Gregersen, N. Misfolding of short-chain acyl-CoA dehydrogenase leads to mitochondrial fission and oxidative stress (2010), Mol. Genet. Metab., 100, 155-162.
[Pena 2012] Pena, L.; Angle, B.; Burton, B.; Charrow, J. Follow-up of patients with short-chain acyl-CoA dehydrogenase and isobutyryl-CoA dehydrogenase deficiencies identified through newborn screening: one centers experience (2012), Genet. Med., 14, 342-347.
[Aboulnaga 2013] Aboulnaga, e.l.-.H.; Pinkenburg, O.; Schiffels, J.; El-Refai, A.; Buckel, W.; Selmer, T. Effect of an Oxygen-Tolerant Bifurcating Butyryl Coenzyme A Dehydrogenase/Electron-Transferring Flavoprotein Complex from Clostridium difficile on Butyrate Production in Escherichia coli (2013), J. Bacteriol., 195, 3704-3713.
[Pepin 2010] Pepin, E.; Guay, C.; Delghingaro-Augusto, V.; Joly, E.; Madiraju, S.R.; Prentki, M. Short-chain 3-hydroxyacyl-CoA dehydrogenase is a negative regulator of insulin secretion in response to fuel and non-fuel stimuli in INS832/13 beta-cells (2010), J. Diabetes, 2, 157-167.
[Schmidt 2011] Schmidt, S.P.; Corydon, T.J.; Pedersen, C.B.; Vang, S.; Palmfeldt, J.; Stenbroen, V.; Wanders, R.J.; Ruiter, J.P.; Gregersen, N. Toxic response caused by a misfolding variant of the mitochondrial protein short-chain acyl-CoA dehydrogenase (2011), J. Inherit. Metab. Dis., 34, 465-475.
[Berzin 2013] Berzin, V.; Tyurin, M.; Kiriukhin, M. Selective n-Butanol production by Clostridium sp. MTButOH1365 during continuous synthesis gas fermentation due to expression of synthetic thiolase, 3-hydroxy butyryl-CoA dehydrogenase, crotonase, butyryl-CoA dehydrogenase, butyraldehyde dehydrogenase, and NAD-dependent butanol dehydrogenase (2013), Appl. Biochem. Biotechnol., 169, 950-959 .
[Chowdhury 2014] Chowdhury, N.P.; Mowafy, A.M.; Demmer, J.K.; Upadhyay, V.; Koelzer, S.; Jayamani, E.; Kahnt, J.; Hornung, M.; Demmer, U.; Ermler, U.; Buckel, W. Studies on the mechanism of electron bifurcation catalyzed by electron transferring flavoprotein (Etf) and butyryl-CoA dehydrogenase (Bcd) of Acidaminococcus fermentans (2014), J. Biol. Chem., 289, 5145-5157 .